Reaction: 1,5-anhydro-D-fructose + fluoride = alpha-D-Glucosyl fluoride
Not balanced or not checked.
Compounds:
- 1,5-anhydro-D-fructose (MNXM1060; chebi:16715), C6H10O5, charge 0, SMILES O=C1CO[C@H](CO)[C@@H](O)[C@@H]1O
- fluoride (MNXM1092965; chebi:17051), F, charge -1, SMILES [F-]
- alpha-D-Glucosyl fluoride (MNXM166957; sabiorkM:23041)

The same reaction in each source database:
- SABIO-RK: alpha-D-Glucosyl fluoride = F- + 1,5-Anhydro-D-fructose

Names: exo-(1->4)-alpha-D-glucan lyase
EC numbers: 4.2.2.13 (exo-(1->4)-alpha-D-glucan lyase)
Source identifiers: SABIO-RK 7928
MetaNetX MNXR133554
